MNXR168481: reaction in the MetaNetX namespace

Reaction: 1,2,3-tri-(9Z-octadecenoyl)-glycerol (MNXM1107758) + 1-(9Z-octadecenoyl)-sn-glycero-3-phosphocholine (MNXM728252) = 1,2-di-(9Z-octadecenoyl)-sn-glycero-3-phosphocholine (MNXM1364449) + 1,2-di-(9Z-octadecenoyl)-sn-glycerol (MNXM741599)
Mass and charge balanced.
Compounds:
- 1,2,3-tri-(9Z-octadecenoyl)-glycerol (MNXM1107758; chebi:53753), C57H104O6, charge 0, SMILES CCCCCCCC/C=C\CCCCCCCC(=O)OCC(COC(=O)CCCCCCC/C=C\CCCCCCCC)OC(=O)CCCCCCC/C=C\CCCCCCCC
- 1-(9Z-octadecenoyl)-sn-glycero-3-phosphocholine (MNXM728252; chebi:28610), C26H52NO7P, charge 0, SMILES CCCCCCCC/C=C\CCCCCCCC(=O)OC[C@@H](O)COP(=O)([O-])OCC[N+](C)(C)C
- 1,2-di-(9Z-octadecenoyl)-sn-glycero-3-phosphocholine (MNXM1364449; chebi:74669), C44H84NO8P, charge 0, SMILES CCCCCCCC/C=C\CCCCCCCC(=O)OC[C@H](COP(=O)([O-])OCC[N+](C)(C)C)OC(=O)CCCCCCC/C=C\CCCCCCCC
- 1,2-di-(9Z-octadecenoyl)-sn-glycerol (MNXM741599; chebi:52333), C39H72O5, charge 0, SMILES CCCCCCCC/C=C\CCCCCCCC(=O)OC[C@H](CO)OC(=O)CCCCCCC/C=C\CCCCCCCC

The same reaction in each source database:
- Rhea 44236: 1,2-di-(9Z-octadecenoyl)-sn-glycerol + 1,2-di-(9Z-octadecenoyl)-sn-glycero-3-phosphocholine = 1,2,3-tri-(9Z-octadecenoyl)-glycerol + 1-(9Z-octadecenoyl)-sn-glycero-3-phosphocholine
